# compound 14k [PMID: 21982499]
Type: synthetic organic

Targets:
casein kinase 1 gamma 3 [CSNK1G3] (inhibitor, inhibition; human; PMID 21982499)
fms related receptor tyrosine kinase 3 [FLT3] (inhibitor, inhibition; pIC50 7.0; human; PMID 21982499)
Pim-1 proto-oncogene, serine/threonine kinase [PIM1] (inhibitor, inhibition; pIC50 8.3; human; PMID 21982499)
Pim-2 proto-oncogene, serine/threonine kinase [PIM2] (inhibitor, inhibition; pIC50 8.2; human; PMID 21982499)
Pim-3 proto-oncogene, serine/threonine kinase [PIM3] (inhibitor, inhibition; pIC50 7.1; human; PMID 21982499)